Target: ATG16L1
Organism: Homo sapiens
Identifier: Q676U5
Protein name: Autophagy-related protein 16-1

Regulation collected from pathway and interaction resources:
- ATG5 (Autophagy protein 5) activates ATG16L1 [BioGRID, DIP, HINT, HPRD, InnateDB, IntAct, KEGG, Lit-BM-17, SPIKE; PMID 22847423, 23202584, 12665549, 18448665, 20562859, 21575909, 22082872, 23392225, 24191030, 25484072, 26083323, 26812546, 26975471, 28994404, 29634390, 31636955, 32129924, 33961781, 36107218, 20639872, 22342342, 23262492, 10406794]
- RAB33B (Ras-related protein Rab-33B) activates ATG16L1 [HINT, HuRI, IntAct, KEGG, SIGNOR, SPIKE; PMID 18448665, 22082872, 26975471, 32960676, 33961781, 32296183]
- WIPI2 (WD repeat domain phosphoinositide-interacting protein 2) activates ATG16L1 [BioGRID, HINT, SIGNOR; PMID 29634932, 34505572, 37989223, 33961781, 36857448, 28561066]
- RB1CC1 (RB1-inducible coiled-coil protein 1) activates ATG16L1 [ARN, HINT, IntAct, KEGG, Lit-BM-17; PMID 20562859, 23262492, 23392225, 24100292, 24954904]
- ATG12+ATG5 complex activates ATG16L1 [SPIKE; PMID 10406794, 11265251, 12665549]
- NOD2 (Nucleotide-binding oligomerization domain-containing protein 2) activates ATG16L1 [HINT, InnateDB, KEGG, SIGNOR; PMID 19898471, 23376921, 27273576]
- CHUK (Inhibitor of nuclear factor kappa-B kinase subunit alpha) acts on ATG16L1 [PhosphoSite, REACH, Sparser; PMID 28082356, 31126908]
- GAN (Gigaxonin) inhibits ATG16L1 [HINT, SIGNOR, SPIKE; PMID 20562859, 30770803]
- NOD1 (Nucleotide-binding oligomerization domain-containing protein 1) activates ATG16L1 [HINT, InnateDB, KEGG, SIGNOR; PMID 19898471, 23300079]
- ULK1 (Serine/threonine-protein kinase ULK1) acts on ATG16L1 [Lit-BM-17, PhosphoSite; PMID 23262492, 23392225]
- PRKACA (cAMP-dependent protein kinase catalytic subunit alpha) acts on ATG16L1 [PhosphoSite; PMID 31580256]
- WIPI1 (WD repeat domain phosphoinositide-interacting protein 1) activates ATG16L1 [SIGNOR; PMID 28561066]
- Signalling regulators without a cited paper, each acts on ATG16L1: BMPR1B, TGFBR1 [PhosphoPoint]
- Signalling regulators without a cited paper, each activates ATG16L1: SMC2, WDR45 [KEGG]
- FOXP3 (Forkhead box protein P3) regulates transcription of ATG16L1 [HTRIdb; PMID 20554955]
- hsa-miR-106b targets the mRNA of ATG16L1 [ncRDeathDB; PMID 23899543, 24036151]
- hsa-miR-106b-3p targets the mRNA of ATG16L1 [ncRDeathDB; PMID 23899543, 24036151]
- hsa-miR-20;hsa-miR-20a targets the mRNA of ATG16L1 [miRTarBase, ncRDeathDB; PMID 26165754, 25485521]
- hsa-miR-519a-3p targets the mRNA of ATG16L1 [miRDeathDB, ncRDeathDB; PMID 22356768, 22902544]
- hsa-miR-519a-5p targets the mRNA of ATG16L1 [miRDeathDB, ncRDeathDB; PMID 22356768, 22902544]
- hsa-miR-130a targets the mRNA of ATG16L1 [ncRDeathDB; PMID 24148619]
- hsa-miR-130a-5p targets the mRNA of ATG16L1 [ncRDeathDB; PMID 24148619]
- hsa-miR-142-3p targets the mRNA of ATG16L1 [ncRDeathDB; PMID 24401604]
- hsa-miR-181a-2-3p targets the mRNA of ATG16L1 [ncRDeathDB; PMID 22356768]
- hsa-miR-181a-5p targets the mRNA of ATG16L1 [ncRDeathDB; PMID 22356768]
- hsa-miR-188 targets the mRNA of ATG16L1 [ncRDeathDB; PMID 23622248]
- hsa-miR-188-3p targets the mRNA of ATG16L1 [ncRDeathDB; PMID 23622248]
- hsa-miR-20a-3p targets the mRNA of ATG16L1 [ncRDeathDB; PMID 25485521]
- hsa-miR-213;hsa-miR-181a* targets the mRNA of ATG16L1 [ncRDeathDB; PMID 22356768]
- hsa-miR-30c targets the mRNA of ATG16L1 [ncRDeathDB; PMID 24148619]
- hsa-miR-30c-1* targets the mRNA of ATG16L1 [ncRDeathDB; PMID 24148619]
- hsa-miR-30c-2* targets the mRNA of ATG16L1 [ncRDeathDB; PMID 24148619]
- hsa-miR-374a-3p targets the mRNA of ATG16L1 [ncRDeathDB; PMID 22356768]
- hsa-miR-374a-5p targets the mRNA of ATG16L1 [ncRDeathDB; PMID 22356768]
- hsa-miR-630 targets the mRNA of ATG16L1 [ncRDeathDB; PMID 22356768]
- hsa-miR-93 targets the mRNA of ATG16L1 [ncRDeathDB; PMID 24036151]
- hsa-miR-93-3p targets the mRNA of ATG16L1 [ncRDeathDB; PMID 24036151]
- Phosphorylation at Ser268 by PRKACA [PhosphoSite]
- Phosphorylation at Ser269 by PRKACA [PhosphoSite]
- Phosphorylation at Ser278 by CHUK [PhosphoSite, REACH, Sparser; PMID 28082356]; ULK1 [PhosphoSite]
- Binding partners, no direction known: AGPS [SPIKE; PMID 20562859]; ATG12 [HINT, InnateDB, IntAct, KEGG, SPIKE; PMID 17353931, 20562859, 29634390, 30778222, 33961781, 35271311, 20639872, 17145710]; ATG16L1 [HINT, HPRD; PMID 20562859, 23202584, 23392225, 24191030, 26812546, 28994404, 32960676, 12665549]; IKBKG [InnateDB, SPIKE; PMID 14743216, 17145710]; MAP1LC3B [SPIKE; PMID 20562859]; MAP1LC3C [SPIKE; PMID 20562859]; RAB33A [HINT, HuRI, IntAct; PMID 18448665, 33961781, 32296183]; SNAPC4 [SPIKE; PMID 20562859]

Intercellular roles and location: intracellular